SynGO synapse annotation of Shank3
Organism: Rattus norvegicus
Type: Gene Ontology causal activity model
Rationale: Fig. 1, in young neurons, overexpressed ProSAP1/Shank2 and ProSAP2/Shank3 increase synapse density, while knockdown by RNAi of ProSAP1/Shank2 and ProSAP2/Shank3 causes a reduction of synapse density. Literal: "When neurons were transfected at DIV 6 and examined at DIV 9 GFP-tagged ProSAP1/Shank2 and ProSAP2/Shank3 efficiently colocalize with the synaptic markers Bassoon and Homer (Figure 1A), while GFP-tagged Shank1 exhibited a limited synaptic localization (Figure 1A). An analysis of synaptic density/unit length of dendrite revealed that GFPtagged ProSAP1/Shank2 and ProSAP2/Shank3 overexpression caused a significant increase in the number of synapses, while GFP-Shank1 overexpression had little effect (Figure 1B). Consistent with a role of these PSD proteins in synapse formation, knockdown of ProSAP/Shank proteins causes a significant reduction in synapse density (Figure 1B; ...)." 23/11/2017 Pim - Shank's is a is a multidomain protein localized to the PSD that is regarded at a scaffold/structural organized of the PSD. - This paper shows that: 1] Shank2 and Shank2 influence synapse formation (Fig.1) 2] Shank2 and Shank2 bind Zn2+. The effect on synapse formation of Shank2 and Shank2 is abolished with overexpression of Zn2+ insensitive mutants (Fig.2). 3] Removal of Zn2+ from neurons caused translocation of Shank2 and Shank2 from PSD to the cytosol. This resulted an increase of the number of synapses that lacked a PSD (Fig.3). 4] Zn2+ depletion causes complete loss of Homer1 (marker protein of PSD) from a subset of synapses (Fig.4).. Experimental description: Cultured hippocampal neurons from rat were used. Literal form M&M: "Hippocampal culture from rat brain The preparation of hippocampal cultures was performed essentially as described by Goslin and Banker (1991), with some modifications as detailed in Dresbach et al (2003). Cell culture experiments of hippocampal primary neurons from rat (embryonic day 18; E18) were performed as described previously (Seidenbecher et al, 1998; Dieterich et al, 2008)." ProSAP/Shank expression constructs were from rat (communication form authors)

Annotated activities:
1. structural constituent of postsynaptic density, enabled by Shank3 [RNAi, cell-based assay, confocal microscopy, electron microscopy, over expression analysis: PMID 21217644]
   occurs in: glutamatergic synapse (part of hippocampal formation) [PMID 21217644]

Gene products: Shank3